Curated lipid reactions of one Homo sapiens enzyme (SwissLipids):

- ATP + 1,2-diacyl-sn-glycero-3-phospho-1D-myo-inositol => ADP + H+ + 1,2-diacyl-sn-glycero-3-phospho-1D-myo-inositol-3-phosphate [RHEA:12710]

Together, these records describe PIK3CD (Phosphatidylinositol 4,5-bisphosphate 3-kinase catalytic subunit delta isoform, O00329), Homo sapiens.